Class: voltage-gated ion channel

Ligands:
1. Approved drug: halothane (activator; human; studied at 1-10 mM; PMID 20519544)
2. Approved drug: halothane (activator, positive, non-selective; pEC50 3.0; rat; studied at 1-10 mM; PMID 11850453, 9687497)
3. Approved drug: isoflurane (activator, positive; pEC50 2.7; rat; PMID 11850453)
4. Approved drug: angiotensin II [AGT|Agt|Agt] (channel blocker; rat; PMID 10847588)
5. R-(+)-methanandamide (channel blocker; pIC50 6.2; human; PMID 11226154)
6. AVE1231 (channel blocker; pIC50 6.7; human; PMID 31001961)
7. Ba2+ (channel blocker; pIC50 0.3; human)
8. anandamide (channel blocker, inhibition, non-selective; pIC50 5.6; human; PMID 11226154)
9. anandamide (channel blocker; pIC50 6.2; human; PMID 11226154)
10. arachidonic acid (channel blocker; pIC50 1.0; human; PMID 11226154)
11. KU124 (inhibitor, inhibition; pIC50 5.8; human; PMID 40635742)

Target: K2P3.1
Family: Two-pore domain potassium channels  (K2P)
Genes: human KCNK3; mouse Kcnk3; rat Kcnk3